KRT6B: pathway-derived functional interactions
Reactome functional interaction network. Organism: Homo sapiens.

- KRT6B is functionally linked, without direction, to [same complex, shared input] KRT10, KRT12, KRT13, KRT14, KRT15, KRT16, KRT17, KRT18, KRT19, KRT20, KRT23, KRT24, KRT25, KRT26, KRT27, KRT28, KRT31, KRT32, KRT33A, KRT33B, KRT34, KRT35, KRT36, KRT37, KRT38, KRT39, KRT40, KRT9.